Organism: Yersinia pestis bv. Antiqua (strain Angola)

Sub-pathway: L-asparagine from L-aspartate (ammonia route)
Step 1 of 1: Aspartate--ammonia ligase, gene asnA (YpAngola_A0003), UniProt A9QYG3, EC 6.3.1.1
  L-aspartate + NH4(+) + ATP = L-asparagine + AMP + diphosphate + H(+) [RHEA:11372]
  Location: Cytoplasm
  Evidence for the pathway: by sequence model

Pathway: L-asparagine biosynthesis (amino-acid biosynthesis) in Yersinia pestis bv. Antiqua (strain Angola).
